Reaction: diphosphate + (+)-germacrene D = (2E,6E)-farnesyl diphosphate
Mass and charge balanced.
Compounds:
- diphosphate (MNXM11; chebi:33019), HO7P2, charge -3, SMILES [H]OP(=O)([O-])OP(=O)([O-])[O-]
- (+)-germacrene D (MNXM1371818; chebi:49046), C15H24, charge 0, SMILES C=C1/C=C/[C@@H](C(C)C)CC/C(C)=C/CC1
- (2E,6E)-farnesyl diphosphate (MNXM1363833; chebi:175763), C15H25O7P2, charge -3, SMILES CC(C)=CCC/C(C)=C/CC/C(C)=C/COP(=O)([O-])OP(=O)([O-])[O-]

The same reaction in each source database:
- KEGG: trans,trans-Farnesyl diphosphate <=> (+)-Germacrene D + Diphosphate
- Rhea: (2E,6E)-farnesyl diphosphate = (+)-germacrene D + diphosphate
- ModelSEED: Farnesyldiphosphate = PPi + H+ + (+)-Germacrene D

Names: (2E,6E)-farnesyl-diphosphate diphosphate-lyase [(+)-germacrene-D-forming]; (+)-germacrene D synthase; R09558
EC numbers: 4.2.3.77 ((+)-germacrene D synthase)
Source identifiers: KEGG R09558, Rhea 30427, ModelSEED rxn16402
MetaNetX MNXR198035
